Methylglyoxal degradation in Neisseria gonorrhoeae (strain NCCP11945)

Class: Secondary metabolite metabolism

Sub-pathway: (R)-lactate from methylglyoxal
Step 2 of 2: Hydroxyacylglutathione hydrolase, gene gloB (NGK_1974), UniProt B4RJC7, EC 3.1.2.6
  an S-(2-hydroxyacyl)glutathione + H2O = a 2-hydroxy carboxylate + glutathione + H(+) [RHEA:21864]
  Cofactors: Zn(2+)
  Function: Thiolesterase that catalyzes the hydrolysis of S-D-lactoyl-glutathione to form glutathione and D-lactic acid.
  Evidence for the pathway: by sequence model
